One subsystem of Lesiczka2024 - Genome-scale Metabolic Model Midichloria mitochondrii (BioModels MODEL2404170001), a genome-scale metabolic model of Candidatus Midichloria mitochondrii: 1 reaction and 1 gene.
The model assigns no subsystems; reactions are grouped by the KEGG pathway of their KEGG reaction, so a group may be only a fragment of its pathway.

1. Acetyl-CoA carboxylase, EC 6.4.1.2
   Acetyl-CoA + ATP + Bicarbonate -> ADP + H+ + Malonyl CoA + Phosphate  (cytosol)
   Genes: Ir9_Mm_00203

Subsystem: Tetracycline biosynthesis